Organism: Nautilia profundicola (strain ATCC BAA-1463 / DSM 18972 / AmH)

Member: GTP 3',8-cyclase, gene moaA (NAMH_0386), UniProt B9L851, EC 4.1.99.22
  GTP + AH2 + S-adenosyl-L-methionine = (8S)-3',8-cyclo-7,8-dihydroguanosine 5'-triphosphate + 5'-deoxyadenosine + L-methionine + A + H(+) [RHEA:49576]
  Cofactors: [4Fe-4S] cluster
  Evidence for the pathway: by sequence model

Pathway: molybdopterin biosynthesis (cofactor biosynthesis) in Nautilia profundicola (strain ATCC BAA-1463 / DSM 18972 / AmH).
